Pathway figure: Signaling pathways regulating root development by small peptides (SPs) This figure illustrates the diverse signaling pathways of SPs, including RGF/GLV, PSK, and CLE, in regulating root development
Paper: Decoding small peptides: Regulators of plant growth and stress resilience. Fei Xiao, et al. J Integr Plant Biol. 2025 Mar 10;67(3). PMC11951405, F3
Automatic matches of the figure's words to Homo sapiens gene names (unchecked): RALGDS, BAK1, TRAF3IP2, RTRAF, SMS, TBX4, SEPHS1, PDSS1, RAB27A, RAMAC, CCDC26

Caption: Signaling pathways regulating root development by small peptides (SPs) This figure illustrates the diverse signaling pathways of SPs, including RGF/GLV, PSK, and CLE, in regulating root development. RGF peptides are synthesized as precursors that undergo key post‐translational modifications (PTMs) such as cleavage by subtilases (SBTs), proline hydroxylation by P4H, and tyrosine sulfation by tyrosylprotein sulfotransferases (TPSTs) to become active. Mature RGF peptides bind to receptors (RGFR1, RGFR2, RGFR3), activating the YODA‐MKK4/5‐MPK3/6 cascade, which modulates PLT expression crucial for maintaining the RAM and lateral root (LR) development. Additionally, RGF/GLV signaling affects PIN2 trafficking, facilitating auxin distribution for gravitropic responses. Similarly, PSK peptides are cleaved and sulfated to become bioactive, acting through the PSKR and co‐receptors to promote root elongation and nodulation, thus enhancing root system adaptability and benefiting crop growth. CLE peptides regulate stem cell maintenance and differentiation in the RAM and LR development in response to nutrient availability. Specifically, CLE25, CLE26, and CLE45 induce the heterodimerization of BAM1/3 and CIKs, activating the receptor complex through phosphorylation to suppress protophloem differentiation. Conversely, CLE40 binds to the ACR4–CIK receptor complex, leading to the phosphorylation of CIKs by ACR4, which subsequently promotes the differentiation of CSCs.These mechanisms collectively contribute to the adaptability of the root system. Additionally, peptides such as PSY, CEP, RALF and CIF regulate various aspects of root development, including elongation, LR formation, and tissue differentiation. P4H, Prolyl‐4‐Hydroxylase; YODA, A MAPKKK; RAM, root apical meristem; PLT, PLETHORA; PIN2, PIN‐FORMED2; PSKR, PSK receptor; BAM1/3, BARELY ANY MERISTEM1/3 (BAM1/3); CIKs, CLAVATA3 INSENSITIVE KINASEs; CSCs, columella stem cells; PSY1, plant peptide containing sulfated tyrosine 1; CIF, Casparian strip integrity factor; ACR4, receptor kinase ARABIDOPSIS CRINKLY4
